MNXR122440: RXN-8712.c

Reaction: (E)-cinnamoyl-CoA (MNXM1372622) + serotonin (MNXM357) = cinnamoylserotonin (MNXM16708) + H(+) (MNXM1) + CoA (MNXM727276)
Mass and charge balanced.
EC numbers: 2.3.1.M35

The same reaction in each source database:
- MetaCyc RXN-8712: (E)-cinnamoyl-CoA + serotonin => cinnamoylserotonin + coenzyme A + H+
- ModelSEED rxn25097 (RXN-8712.c): Cinnamoyl-CoA + Serotonin = CoA + H+ + cinnamic acid serotonin amide
